Organism: Clostridioides difficile (strain 630) (Peptoclostridium difficile)

Sub-pathway: 1-deoxy-D-xylulose 5-phosphate from D-glyceraldehyde 3-phosphate and pyruvate
Step 1 of 1: 1-deoxy-D-xylulose-5-phosphate synthase, gene dxs (CD630_12070), UniProt Q18B68, EC 2.2.1.7
  D-glyceraldehyde 3-phosphate + pyruvate + H(+) = 1-deoxy-D-xylulose 5-phosphate + CO2 [RHEA:12605]
  Cofactors: Mg(2+), thiamine diphosphate
  Function: Catalyzes the acyloin condensation reaction between C atoms 2 and 3 of pyruvate and glyceraldehyde 3-phosphate to yield 1-deoxy-D-xylulose-5-phosphate (DXP).
  Evidence for the pathway: by sequence model

Pathway: 1-deoxy-D-xylulose 5-phosphate biosynthesis (metabolic intermediate biosynthesis) in Clostridioides difficile (strain 630) (Peptoclostridium difficile).
